SLC7A5P1 (Homo sapiens): relations recorded in Comparative Toxicogenomics Database

SLC7A5P1 is affected by 17beta-estradiol [PMID 23019147, 31614463]; bisphenol A [PMID 23019147]; cisplatin [PMID 27392435, 27594783]; genistein [PMID 23019147]; sunitinib [PMID 31533062].